MNXR169243: reaction in the MetaNetX namespace

Reaction: 2 lipoxin A4 (MNXM12129) = 2 leukotriene A4 (MNXM1371766) + O2 (MNXM735438) + 2 H2O (WATER)
Mass and charge balanced.
Compounds:
- lipoxin A4 (MNXM12129; chebi:67026), C20H31O5, charge -1, SMILES CCCCC[C@H](O)/C=C/C=C\C=C\C=C\[C@@H](O)[C@@H](O)CCCC(=O)[O-]
- leukotriene A4 (MNXM1371766; chebi:57463), C20H29O3, charge -1, SMILES CCCCC/C=C\C/C=C\C=C\C=C\[C@@H]1O[C@H]1CCCC(=O)[O-]
- O2 (MNXM735438; chebi:15379), O2, charge 0, SMILES O=O
- H2O (WATER; mnx:WATER), H2O, charge 0, SMILES [H]O[H]

The same reaction in each source database:
- Rhea 48584: 2 leukotriene A4 + O2 + 2 H2O = 2 lipoxin A4
